# Fra1-JunB DNA-protein complex

Organism: Rattus norvegicus
Source: CORUM
Cell line: heart muscle
Purification: electrophoretic mobility shift assay
Reference: PMID 12371906

Examination of the -1410 to -1362 bp promoter sequence of matrix metalloproteinase 2 (MMP-2) revealed apotential AP-1 complex binding site at -1394 to -1384bp.EMSA studies, combined with single and double antibodystudies, indicate the specific binding of Fra1-JunB heterodimersto the AP-1 site using nuclear extracts from fibroblasts culturedunder normoxic conditions. The studies demonstrate that a functional AP-1 site mediates MMP-2 transcription in cardiaccells through the binding of distinctive Fra1-JunB and FosB-JunB heterodimers.

Subunits (2):
- Fosl1 (FOS like 1, AP-1 transcription factor subunit): Fos-related antigen 1
- Junb (JunB proto-oncogene, AP-1 transcription factor subunit): Transcription factor jun-B

Functions: regulation of RNA biosynthetic process; regulation of transcription, DNA-templated; DNA binding; nucleus
